Peptidoglycan biosynthesis in Escherichia coli O127:H6 (strain E2348/69 / EPEC)

Class: Cell wall biogenesis

Member: Phospho-N-acetylmuramoyl-pentapeptide-transferase, gene mraY (E2348C_0092), UniProt B7UID7, EC 2.7.8.13
  UDP-N-acetyl-alpha-D-muramoyl-L-alanyl-gamma-D-glutamyl-meso-2,6-diaminopimeloyl-D-alanyl-D-alanine + di-trans,octa-cis-undecaprenyl phosphate = di-trans,octa-cis-undecaprenyl diphospho-N-acetyl-alpha-D-muramoyl-L-alanyl-D-glutamyl-meso-2,6-diaminopimeloyl-D-alanyl-D-alanine + UMP [RHEA:28386]
  Cofactors: Mg(2+)
  Location: Cell inner membrane; Multi-pass membrane protein
  Evidence for the pathway: by sequence model
Member: Biosynthetic peptidoglycan transglycosylase, gene mtgA (E2348C_3487), UniProt B7UJU8, EC 2.4.99.28
  [GlcNAc-(1->4)-Mur2Ac(oyl-L-Ala-gamma-D-Glu-L-Lys-D-Ala-D-Ala)](n)-di-trans,octa-cis-undecaprenyl diphosphate + beta-D-GlcNAc-(1->4)-Mur2Ac(oyl-L-Ala-gamma-D-Glu-L-Lys-D-Ala-D-Ala)-di-trans,octa-cis-undecaprenyl diphosphate = [GlcNAc-(1->4)-Mur2Ac(oyl-L-Ala-gamma-D-Glu-L-Lys-D-Ala-D-Ala)](n+1)-di-trans,octa-cis-undecaprenyl diphosphate + di-trans,octa-cis-undecaprenyl diphosphate + H(+) [RHEA:23708]
  Location: Cell inner membrane; Single-pass membrane protein
  Evidence for the pathway: by sequence model
Member: UDP-N-acetylglucosamine 1-carboxyvinyltransferase, gene murA (E2348C_3468), UniProt B7UJS9, EC 2.5.1.7
  phosphoenolpyruvate + UDP-N-acetyl-alpha-D-glucosamine = UDP-N-acetyl-3-O-(1-carboxyvinyl)-alpha-D-glucosamine + phosphate [RHEA:18681]
  Location: Cytoplasm
  Function: Cell wall formation. Adds enolpyruvyl to UDP-N-acetylglucosamine.
  Evidence for the pathway: by sequence model
Member: UDP-N-acetylmuramate--L-alanine ligase, gene murC (E2348C_0096), UniProt B7UIE1, EC 6.3.2.8
  UDP-N-acetyl-alpha-D-muramate + L-alanine + ATP = UDP-N-acetyl-alpha-D-muramoyl-L-alanine + ADP + phosphate + H(+) [RHEA:23372]
  Location: Cytoplasm
  Evidence for the pathway: by sequence model
Member: UDP-N-acetylglucosamine--N-acetylmuramyl-(pentapeptide) pyrophosphoryl-undecaprenol N-acetylglucosamine transferase, gene murG (E2348C_0095), UniProt B7UIE0, EC 2.4.1.227
  di-trans,octa-cis-undecaprenyl diphospho-N-acetyl-alpha-D-muramoyl-L-alanyl-D-glutamyl-meso-2,6-diaminopimeloyl-D-alanyl-D-alanine + UDP-N-acetyl-alpha-D-glucosamine = di-trans,octa-cis-undecaprenyl diphospho-[N-acetyl-alpha-D-glucosaminyl-(1->4)]-N-acetyl-alpha-D-muramoyl-L-alanyl-D-glutamyl-meso-2,6-diaminopimeloyl-D-alanyl-D-alanine + UDP + H(+) [RHEA:31227]
  Location: Cell inner membrane; Peripheral membrane protein; Cytoplasmic side
  Evidence for the pathway: by sequence model
